SNA2 (SGD:S000007236)
GO-CAM causal activity model. Organism: Saccharomyces cerevisiae S288C.

Annotated activities:
- SNA2 has no recorded molecular function [no data found: GO_REF:0000015]
- SNA2 has no recorded biological process [no data found: GO_REF:0000015]
Other statements:
- SNA2 (located in cytoplasm) [high throughput direct assay: PMID 14562095]
- SNA2 (located in fungal-type vacuole membrane) [direct assay: PMID 20406419]